# putative transposase
KEGG ortholog K07497

[Functional classification]
* KEGG Orthology (KO) > Not Included in Pathway or Brite > Unclassified: genetic information processing > Replication and repair

[Genes in model organisms]
* Saccharomyces cerevisiae (budding yeast): YGR109W-B, YIL082W-A
* Escherichia coli K-12 MG1655: insF1, insD1, insF2, insF3, insF4, insD2, insD3, insF5, insD4, insD5, insK, insD6
* Mycobacterium tuberculosis H37Rv: Rv2812, Rv3430c
* Pseudomonas aeruginosa PAO1: PA0257, PA0978, PA0986, PA0987, PA1938, PA3142, PA3143, PA3868
* Synechocystis sp. PCC 6803: slr1523

[Cross-references]
* COG: COG2801
